Npr2
Organism: Mus musculus
Protein name: Atrial natriuretic peptide receptor 2

Ligands in cell-cell communication lists:
- Nppc (C-type natriuretic peptide): listed by Baccin 2020, Cain 2020, CellChatDB v2, CellTalkDB, ConnectomeDB2025, Ding 2016, LIANA mouse consensus, NicheNet v1, OmniPath ligrecextra, Skelly 2018, Yuzwa 2016; NPR2 signalling; secreted signaling; KEGG: mmu04080; stimulation; secreted ligand; curators' verdict: correct; PMID 29934640, 25202235, 29501420, 12709393, 1309330, 1672777, 19805384, 11952095, 29934642, 1660465
- Nppb (Natriuretic peptides B): listed by Baccin 2020, Cain 2020, CellTalkDB, ConnectomeDB2025, Ding 2016, NicheNet v1, OmniPath ligrecextra, Skelly 2018, Yuzwa 2016; inferred from the human pair; stimulation; secreted ligand; curators' verdict: not expressed; PMID 15911072, 2570358, 1309330, 1672777, 1660465
- Nppa (Natriuretic peptides A): listed by CellTalkDB, ConnectomeDB2025, LIANA mouse consensus, NicheNet v1, Yuzwa 2016; inferred from the human pair; predicted; PMID 15911072, 1309330